A lipid-related gene of Rattus norvegicus (LIPID MAPS Proteome Database).

Summary: plays a role in intermembrane transfer of phosphatidylcholines [RGD, Feb 2006]
Function: Lipid transfer protein that promotes intermembrane transfer of phosphatidylcholines but no other phospholipids. Binds a single lipid molecule. May play a role in hepatocellular selection and transport of phosphatidylcholines during bile formation.
Similarity: Contains 1 START domain. {ECO:0000255 PROSITE- ProRule:PRU00197}.
Subcellular Location: Cytoplasm.
Subunit: Interacts with ACOT13/THEM2
GO function: phosphatidylcholine binding (ISS); phosphatidylcholine transporter activity (ISS)
GO process: cholesterol metabolic process (IEA); phospholipid transport (ISS)
GO component: cytosol (TAS)
Domains: START-like domain; START_lipid-bd_dom

Together, these records describe Pctp, phosphatidylcholine transfer protein (Rattus norvegicus).